sesamin biosynthesis

Source: MetaCyc pathway diagram

Identifier: PWY-5469

Processes:
1. hydrogen peroxide + 2 coniferyl alcohol => 2 coniferyl alcohol radical + 2 H2O
2. 2 coniferyl alcohol radical => (+)-pinoresinol
   catalysed by: (+)-pinoresinol-forming dirigent protein psd-Fi1 (needs or is activated by ammonium persulfate, FMN); (+)-pinoresinol-forming dirigent protein psd-Fi2
3. O2 + (+)-pinoresinol + a reduced [NADPH-hemoprotein reductase] => 2 H2O + (+)-piperitol + an oxidized [NADPH-hemoprotein reductase]
   catalysed by: (+)-piperitol/(+)-sesamin synthase (inhibited by CO, tropolone, miconazole, metyrapone, clotrimazol); (+)-piperitol/(+)-sesamin synthase
4. O2 + a reduced [NADPH-hemoprotein reductase] + (+)-piperitol => (+)-sesamin + an oxidized [NADPH-hemoprotein reductase] + 2 H2O
   catalysed by: (+)-piperitol/(+)-sesamin synthase; (+)-piperitol/(+)-sesamin synthase (inhibited by miconazole, clotrimazol, metyrapone, CO, tropolone)
5. O2 + 2 (+)-piperitol => 2 (+)-sesamolinol
6. O2 + 2 (+)-sesamolinol => 2 (+)-sesamolin + 2 H2O
7. O2 + 2 (+)-sesamin => 2 (+)-sesamolin
8. O2 + 4 coniferyl alcohol => 4 coniferyl alcohol radical + 2 H2O
